Organism: Arabidopsis thaliana
Source: PlantGSEA

Genes (32):
- AGD9 (ARF-GAP domain 9)
- AT1G10310 (NAD(P)-binding Rossmann-fold superfamily protein)
- AT1G54050 (HSP20-like chaperones superfamily protein)
- AT2G19310 (HSP20-like chaperones superfamily protein)
- AT2G21185 (uncharacterized protein)
- AT2G38090 (Duplicated homeodomain-like superfamily protein)
- AT3G07010 (Pectin lyase-like superfamily protein)
- AT3G60520 (zinc ion-binding protein)
- AT5G04420 (Galactose oxidase/kelch repeat superfamily protein)
- AT5G05250 (uncharacterized protein)
- AT5G08180 (Ribosomal protein L7Ae/L30e/S12e/Gadd45 family protein)
- AT5G12980 (Cell differentiation, Rcd1-like protein)
- AT5G16590 (Leucine-rich repeat protein kinase family protein)
- AT5G18420 (CCR4-NOT transcription complex subunit)
- AT5G22310 (trichohyalin-like protein)
- AT5G38510 (Rhomboid-related intramembrane serine protease family protein)
- AT5G39570 (uncharacterized protein)
- BEH1 (BES1/BZR1 homolog 1)
- BIM1 (basic helix-loop-helix (bHLH) DNA-binding superfamily protein)
- CHIA (chitinase A)
- EMB1135 (RING/FYVE/PHD zinc finger superfamily protein)
- HB-1
- HB31 (homeobox protein 31)
- HHP2 (heptahelical transmembrane protein2)
- NAC2 (NAC domain containing protein 2)
- NCS1 (permease, cytosine/purines, uracil, thiamine, allantoin family protein)
- NDB1 (NAD(P)H dehydrogenase B1)
- PFD5 (prefoldin 5)
- PRA7 (PRA1 (Prenylated rab acceptor) family protein)
- TCP5 (TEOSINTE BRANCHED 1, cycloidea and PCF transcription factor 5)
- TIP1 (Ankyrin repeat family protein with DHHC zinc finger domain-containing protein)
- ZFP8 (zinc finger protein 8)

Up-GA-Responsive Genes in ga1-3 Data Set with Significant P Values (Table S1 PubmedID:17933900)

Set: ZENTELLA_GA_GA1-3_UP
Bioactive gibberellins (GAs) are phytohormones that regulate growth and development throughout the life cycle of plants. DELLA proteins are conserved growth repressors that modulate all aspects of GA responses. These GA-signaling repressors are nuclear localized and likely function as transcriptional regulators. Recent studies demonstrated that GA, upon binding to its receptor, derepresses its signaling pathway by binding directly to DELLA proteins and targeting them for rapid degraDation via the ubiquitin-proteasome pathway. Therefore, eluciDating the signaling events immediately downstream of DELLA is key to our understanding of how GA controls plant development. Two sets of microarray studies followed by quantitative RT-PCR analysis allowed us to identify 14 early GA-responsive genes that are also early DELLA-responsive in Arabidopsis thaliana seedlings. Chromatin immunoprecipitation provided evidence for in vivo association of DELLA with promoters of eight of these putative DELLA target genes. Expression of all 14 genes was downregulated by GA and upregulated by DELLA. Our study reveals that DELLA proteins play two important roles in GA signaling: (1) they help establish GA homeostasis by direct feedback regulation on the expression of GA biosynthetic and GA receptor genes, and (2) they promote the expression of downstream negative components that are putative transcription factors/regulators or ubiquitin E2/E3 enzymes. In addition, one of the putative DELLA targets, XERICO, promotes accumulation of abscisic acid (ABA) that antagonizes GA effects. Therefore, DELLA may restrict GA-promoted processes by modulating both GA and ABA pathways
Authors: Liming Lai and Xijin Ge
Collection: Literature
